Reaction: 9alpha-Hydroxyandrosta-1,4-diene-3,17-dione + NAD(+) + H2O = Androsta-1,4-diene-3,17-dione + NADH + O2
Not balanced or not checked.
Compounds:
- 9alpha-Hydroxyandrosta-1,4-diene-3,17-dione (MNXM1092031; biggM:9ohadd)
- NAD(+) (MNXM8; chebi:57540), C21H26N7O14P2, charge -1, SMILES NC(=O)C1=CC=C[N+]([C@@H]2O[C@H](COP(=O)([O-])OP(=O)([O-])OC[C@H]3O[C@@H](N4C=NC5=C4N=CN=C5N)[C@H](O)[C@@H]3O)[C@@H](O)[C@H]2O)=C1
- H2O (WATER; mnx:WATER), H2O, charge 0, SMILES [H]O[H]
- Androsta-1,4-diene-3,17-dione (MNXM1092567; biggM:andrs14dn317dn)
- NADH (MNXM10; chebi:57945), C21H27N7O14P2, charge -2, SMILES NC(=O)C1=CN([C@@H]2O[C@H](COP(=O)([O-])OP(=O)([O-])OC[C@H]3O[C@@H](N4C=NC5=C4N=CN=C5N)[C@H](O)[C@@H]3O)[C@@H](O)[C@H]2O)C=CC1
- O2 (MNXM735438; chebi:15379), O2, charge 0, SMILES O=O

The same reaction in each source database:
- BiGG: H2O H2O + Nicotinamide adenine dinucleotide + 9alpha-Hydroxyandrosta-1,4-diene-3,17-dione = H+ + Nicotinamide adenine dinucleotide - reduced + O2 O2 + Androsta-1,4-diene-3,17-dione

Names: R09860

Source identifiers: BiGG KSH
MetaNetX MNXR159082
